# TreR regulon

Organism: Thermotoga neapolitana DSM 4359
Source: RegPrecise 3
Regulator type: Transcription factor
Regulation mode: repressor
Size: 6 genes in 2 operons
Method: comparative genomics reconstruction; positions are relative to the first gene's start codon

Regulated operons:
- treT-treR. Site: ATTAATTCAAGTTACGAATAAAT at -37 (score 6.1). Genes: treT (CTN_0277): Trehalose synthase, nucleoside diphosphate glucose dependent; treR (CTN_0276): Regulator of trehalose utilization TreR, ROK family.
- amyE-treE-treF-treG. Site: tTaTtTTCATTTAACGAAaAAAa at -478 (score 5.9). Genes: amyE (CTN_0781): extracellular alpha-amylase precursor; treE (CTN_0780): Trehalose ABC transporter, substrate-binding component; treF (CTN_0779): Trehalose ABC transporter, permease component 1; treG (CTN_0778): Trehalose ABC transporter, permease component 2.

Biological process: Trehalose utilization
Effector: Trehalose
Regulator family: ROK
Regulator locus tag: CTN_0276
Regulog: TreR - Thermotogales
